SHANK1 (SH3 and multiple ankyrin repeat domains 1)
Signalling relations curated in SPIKE. Organism: Homo sapiens.

- Interacts with: ADGRB2 (Y2H) [PMID 10964907]; STAT1 (Y2H) [PMID 20936779]; BAIAP2 (IP) [PMID 16713569]; ADGRL2 (Y2H) [PMID 10964907]